ZNF276: pathway-derived functional interactions
Reactome functional interaction network. Organism: Homo sapiens.

ZNF276 is acted on by [expression control] GABPA.